Curated chemical-gene interactions, Comparative Toxicogenomics Database
Organism: Mus musculus

Interactions in context:
- the compound inhibits the reaction [Lipopolysaccharides results in increased expression of IL1B mRNA] (PMID 21141967)

Compound: 24-norcholan-2,3,24-tryl-2,3,23-sulfuric acid (MeSH C562251)
